EC 4.2.2.26: oligo-alginate lyase (BRENDA)
Reaction: Cleavage of poly(4-deoxy-alpha-L-erythro-hexopyranuronoside) oligosaccharides with 4-deoxy-alpha-L-erythro-hex-4-enopyranuronosyl groups at their non-reducing ends into 4-deoxy-alpha-L-erythro-hex-4-enopyranuronate monosaccharides
Class: Lyases > Carbon-oxygen lyases > Acting on polysaccharides
Synonyms: 2,6-beta-D-fructan D-fructosyl-D-fructosyltransferase (forming di-beta-D-fructofuranose 2,6':2',6-dianhydride), Alg17C, levan fructotransferase (DFA-IV-forming), levan fructotransferase; 2,6-beta-D-fructan lyase (di-beta-D-fructofuranose-2,6':2',6-dianhydride-forming), Oal, oalS17, oligoalginate lyase
MetaCyc pathways: alginate degradation

Hashimoto, W.; Miyake, O.; Momma, K.; Kawai, S.; Murata, K. Molecular identification of oligoalginate lyase of Sphingomonas sp. strain A1 as one of the enzymes required for complete depolymerization of alginate (2000), J. Bacteriol., 182, 4572-4577.
Organisms: Sphingomonas sp.
Substrates and products: algino-oligosaccharide -> unsaturated algino-monosaccharides; algino-polysaccharide -> unsaturated algino-monosaccharides; no substrates: alginate, poly(beta-(1->4)-D-mannuronate), poly(alpha-(1->4)-L-guluronate)
Metals and ions: Ca2+ (1.4- to 2fold stimulation); Fe2+ (1.4- to 2fold stimulation); Mg2+ (1.4- to 2fold stimulation); Mn2+ (1.4- to 2fold stimulation)
Activators (+): dithiothreitol (1 mM, 7fold stimulation)
Localisation: cytoplasm
Subunits: x * 86543, calculated, x * 85000, SDS-PAGE
Molecular weight: 85000 Da (x * 86543, calculated, x * 85000, SDS-PAGE); 86543 Da (x * 86543, calculated, x * 85000, SDS-PAGE)
pH optimum: 8
Temperature optimum: 37 °C
Names used: oligoalginate lyase

Suzuki, H.; Suzuki, K.; Inoue, A.; Ojima, T. A novel oligoalginate lyase from abalone, Haliotis discus hannai, that releases disaccharide from alginate polymer in an exolytic manner (2006), Carbohydr. Res., 341, 1809-1819.
Organisms: Haliotis discus hannai

Wang,L.; Li, S.; Yu, W.; Gong, Q. Cloning, overexpression and characterization of a new oligoalginate lyase from a marine bacterium, Shewanella sp. (2015), Biotechnol. Lett., 37, 665-671.
Organisms: Shewanella sp.
Protein: A0A088CA41
Substrates and products: alginate + H2O -> ? (product: enzyme degrades alginate more efficiently than polyM and polyG block into a monomeric sugar acid); poly(beta-(1->4)guluronate) + H2O -> ? (i.e. linear block polymer of alpha-L-guluronic acid); poly(beta-(1->4)mannuronate) + H2O -> ? (i.e. linear block polymer of beta-D-mannuronic acid)
Metals and ions: NaCl (10 mM, 147% of initial activity, 300 mM, 276% of initial activity)
Inhibitors (-): Al3+ (1 mM, 56% residual activity); Ca2+ (1 mM, 80% residual activity); EDTA (1 mM, 49% residual activity); Fe3+ (1 mM, 44% residual activity); Ni2+ (1 mM, 40% residual activity); SDS (1 mM, 34% residual activity)
Specific activity: 5 µmol/min/mg (substrate polyG, pH 7.0, 50°C); 24 µmol/min/mg (substrate polyM, pH 7.0, 50°C); 32 µmol/min/mg (substrate alginate, pH 7.0, 50°C)
Post-translational modification: proteolytic modification (sequence contains a putative signal peptide of 44 amino acid residues)
Subunits: x * 82000, SDS-PAGE
Molecular weight: 82000 Da (x * 82000, SDS-PAGE)
pH optimum: 6.2
Temperature optimum: 50 °C
pH stability: 6-9
Cloning: expression in Escherichia coli
Names used: oalS17

Ryu, M.; Lee, E. Saccharification of alginate by using exolytic oligoalginate lyase from marine bacterium Sphingomonas sp. MJ-3 (2011), J. Ind. Eng. Chem., 17, 853-858.
Organisms: Sphingomonas sp., Sphingomonas sp. MJ-3
Protein: G1EH67 [Sphingomonas sp., Sphingomonas sp. MJ-3]
Substrates and products: alginate -> unsaturated algino-monosaccharides alginate substrate is almost completely depolymerized into monosaccharides [Sphingomonas sp., Sphingomonas sp. MJ-3]
Metals and ions: KCl 1 mM, 120% of initial activity [Sphingomonas sp.]; NaCl 1 mM, 115% of initial activity [Sphingomonas sp.]
Inhibitors (-): Cu2+ 1 mM, 5% residual activity [Sphingomonas sp.]; Hg2+ 1 mM, no residual activity [Sphingomonas sp.]; Zn2+ 1 mM, 30% residual activity [Sphingomonas sp.]
Subunits: x * 79900, calculated [Sphingomonas sp.]
Molecular weight: 79900 x * 79900, calculated [Sphingomonas sp.]
Cloning: expression in Escherichia coli [Sphingomonas sp.]
Application: synthesis saccharification of alginate into alginate monosaccharides. Unsaturated monosaccharides up to 3.3 mg/ml are successfully prepared from 1% (w/v) alginate by using the recombinant oligoalginate lyase of Sphingomonas sp. MJ-3 Sphingomonas sp. [Sphingomonas sp.]

Shin, J.W.; Lee, O.K.; Park, H.H.; Kim, H.S.; Lee, E.Y. Molecular characterization of a novel oligoalginate lyase consisting of AlgL- and heparinase II/III-like domains from Stenotrophomonas maltophilia KJ-2 and its application to alginate saccharification (2015), Korean J. Chem. Engin., 32, 917-924.
Organisms: Stenotrophomonas maltophilia, Stenotrophomonas maltophilia KJ-2
Protein: T1RPY0 [Stenotrophomonas maltophilia, Stenotrophomonas maltophilia KJ-2]
Substrates and products: alginate -> unsaturated algino-monosaccharides (product: enzyme completely degrades alginate into unsaturated uronate monomer) [Stenotrophomonas maltophilia, Stenotrophomonas maltophilia KJ-2]; no substrates: starch, agarose and agar [Stenotrophomonas maltophilia, Stenotrophomonas maltophilia KJ-2]; oligoalginate -> unsaturated monosaccharides [Stenotrophomonas maltophilia, Stenotrophomonas maltophilia KJ-2]; poly(beta-(1->4)-D-mannuronate) -> unsaturated monosaccharides (best substrate) [Stenotrophomonas maltophilia, Stenotrophomonas maltophilia KJ-2]
pH optimum: 7.5 [Stenotrophomonas maltophilia]
Temperature optimum: 37 °C [Stenotrophomonas maltophilia]
Names used: Oal [Stenotrophomonas maltophilia]

Kim, H.S.; Chu, Y.J.; Park, C.-H.; Lee, E.Y.; Kim, H.S. Site-directed mutagenesis-based functional analysis and characterization of endolytic lyase activity of N- and C-terminal domains of a novel oligoalginate lyase from Sphingomonas sp. MJ-3 possessing exolytic lyase activity in the intact enzyme (2015), Mar. Biotechnol., 17, 782-792.
Organisms: Sphingomonas sp., Sphingomonas sp. MJ-3
Protein: G1EH67 [Sphingomonas sp., Sphingomonas sp. MJ-3]
Variants: H178A (mutant shows reduced oligoalginate lyase activity) [Sphingomonas sp.]; H389A (mutant shows reduced oligoalginate lyase activity) [Sphingomonas sp.]; N177A (mutant shows reduced oligoalginate lyase activity) [Sphingomonas sp.]; R236A (mutant exhibits endolytic activity. The overexpressed mutant protein (79.6 kDa) is proteolytically cleaved into the N-terminal 32.0-kDa and the C-terminal 47.6-kDa fragments. Both fragments show endolytic lyase activity) [Sphingomonas sp.]; Y234F (mutant shows reduced oligoalginate lyase activity) [Sphingomonas sp.]; Y426F (mutant shows reduced oligoalginate lyase activity) [Sphingomonas sp.]

Ravanal, M.; Sharma, S.; Gimpel, J.; Reveco-Urzua, F.; Overland, M.; Horn, S.; Lienqueo, M. The role of alginate lyases in the enzymatic saccharification of brown macroalgae, Macrocystis pyrifera and Saccharina latissima (2017), Algal Res., 26, 287-293 .
Organisms: Agrobacterium fabrum, Agrobacterium fabrum ATCC 33970
Protein: Atu3025 (A9CEJ9) [Agrobacterium fabrum, Agrobacterium fabrum ATCC 33970]
Application: degradation enzymatical saccharification of acid pretreated and untreated brown macroalgae, first at pH 7.5, 25°C for 12 h with a blend of recombinant alginate and oligoalginate lyases, then at pH 5.2 using a commercial cellulase cocktail. The use of recombinant alginate lyases and oligoalginate lyases in combination with cellulases increases the release of glucose from untreated seaweed. For saccharification of pretreated algae, only cellulases are needed to achieve high glucose yields [Agrobacterium fabrum]

MacDonald, L.C.; Weiler, E.B.; Berger, B.W. Engineering broad-spectrum digestion of polyuronides from an exolytic polysaccharide lyase (2016), Biotechnol. Biofuels, 9, 43 .
Organisms: Stenotrophomonas maltophilia, Stenotrophomonas maltophilia K279a
Protein: Smlt2602 (B2FSW8) [Stenotrophomonas maltophilia, Stenotrophomonas maltophilia K279a]
Substrates and products: alginate -> unsaturated algino-monosaccharides [Stenotrophomonas maltophilia, Stenotrophomonas maltophilia K279a]; poly(beta-(1,4)-D-mannuronate) -> 4-deoxy-alpha-L-erythro-hex-4-enopyranuronic acid [Stenotrophomonas maltophilia, Stenotrophomonas maltophilia K279a]; poly(beta-(1,4)-D-mannuronic acid/alpha-(1,4)-L-guluronic acid) -> 4-deoxy-alpha-L-erythro-hex-4-enopyranuronic acid + 4-deoxy-beta-D-erythro-hex-4-enopyranuronic acid [Stenotrophomonas maltophilia, Stenotrophomonas maltophilia K279a]; poly(beta-(1,4)glucuronate) -> 4-deoxy-alpha-L-threo-hex-4-enopyranuronic acid [Stenotrophomonas maltophilia, Stenotrophomonas maltophilia K279a]; poly(beta-(1,4)guluronate) -> 4-deoxy-beta-D-erythro-hex-4-enopyranuronic acid [Stenotrophomonas maltophilia, Stenotrophomonas maltophilia K279a]
KM: 0.41 mM for poly(beta-(1,4)-D-mannuronate) (wild-type, pH 8.0, 25°C) [Stenotrophomonas maltophilia]; 0.41 mM for poly(beta-(1,4)-D-mannuronate) (mutant H208F, pH 8.0, 25°C) [Stenotrophomonas maltophilia]; 0.57 mM for poly(beta-(1,4)-D-mannuronic acid/alpha-(1,4)-L-guluronic acid) (wild-type, pH 8.0, 25°C) [Stenotrophomonas maltophilia]; 0.57 mM for poly(beta-(1,4)glucuronate) (mutant H208F, pH 8.5, 25°C) [Stenotrophomonas maltophilia]; 0.67 mM for alginate (wild-type, pH 8.0, 25°C) [Stenotrophomonas maltophilia]; 0.98 mM for poly(beta-(1,4)-D-mannuronic acid/alpha-(1,4)-L-guluronic acid) (mutant H208F, pH 8.0, 25°C) [Stenotrophomonas maltophilia]; 1.35 mM for alginate (mutant H208F, pH 8.0, 25°C) [Stenotrophomonas maltophilia]; 1.4 mM for poly(beta-(1,4)glucuronate) (wild-type, pH 8.5, 25°C) [Stenotrophomonas maltophilia]; 2.22 mM for poly(beta-(1,4)guluronate) (mutant H208F, pH 8.0, 25°C) [Stenotrophomonas maltophilia]; 5.99 mM for poly(beta-(1,4)guluronate) (wild-type, pH 8.0, 25°C) [Stenotrophomonas maltophilia]
kcat: 0.4 s-1 for poly(beta-(1,4)glucuronate) (wild-type, pH 8.5, 25°C) [Stenotrophomonas maltophilia]; 1.4 s-1 for poly(beta-(1,4)guluronate) (mutant H208F, pH 8.0, 25°C) [Stenotrophomonas maltophilia]; 2 s-1 for poly(beta-(1,4)-D-mannuronic acid/alpha-(1,4)-L-guluronic acid) (mutant H208F, pH 8.0, 25°C) [Stenotrophomonas maltophilia]; 6.1 s-1 for poly(beta-(1,4)glucuronate) (mutant H208F, pH 8.5, 25°C) [Stenotrophomonas maltophilia]; 14.6 s-1 for alginate (mutant H208F, pH 8.0, 25°C) [Stenotrophomonas maltophilia]; 21.3 s-1 for poly(beta-(1,4)-D-mannuronate) (mutant H208F, pH 8.0, 25°C) [Stenotrophomonas maltophilia]; 22.2 s-1 for poly(beta-(1,4)-D-mannuronic acid/alpha-(1,4)-L-guluronic acid) (wild-type, pH 8.0, 25°C) [Stenotrophomonas maltophilia]; 34.6 s-1 for poly(beta-(1,4)guluronate) (wild-type, pH 8.0, 25°C) [Stenotrophomonas maltophilia]; 34.8 s-1 for alginate (wild-type, pH 8.0, 25°C) [Stenotrophomonas maltophilia]; 62.2 s-1 for poly(beta-(1,4)-D-mannuronate) (wild-type, pH 8.0, 25°C) [Stenotrophomonas maltophilia]
kcat/KM: 0.3 mM-1 s-1 for poly(beta-(1,4)glucuronate) (wild-type, pH 8.5, 25°C) [Stenotrophomonas maltophilia]; 0.7 mM-1 s-1 for poly(beta-(1,4)guluronate) (mutant H208F, pH 8.0, 25°C) [Stenotrophomonas maltophilia]; 2.1 mM-1 s-1 for poly(beta-(1,4)-D-mannuronic acid/alpha-(1,4)-L-guluronic acid) (mutant H208F, pH 8.0, 25°C) [Stenotrophomonas maltophilia]; 5.8 mM-1 s-1 for poly(beta-(1,4)guluronate) (wild-type, pH 8.0, 25°C) [Stenotrophomonas maltophilia]; 10.6 mM-1 s-1 for poly(beta-(1,4)glucuronate) (mutant H208F, pH 8.5, 25°C) [Stenotrophomonas maltophilia]; 10.8 mM-1 s-1 for alginate (mutant H208F, pH 8.0, 25°C) [Stenotrophomonas maltophilia]; 38.7 mM-1 s-1 for poly(beta-(1,4)-D-mannuronic acid/alpha-(1,4)-L-guluronic acid) (wild-type, pH 8.0, 25°C) [Stenotrophomonas maltophilia]; 51.5 mM-1 s-1 for poly(beta-(1,4)-D-mannuronate) (mutant H208F, pH 8.0, 25°C) [Stenotrophomonas maltophilia]; 52.2 mM-1 s-1 for alginate (wild-type, pH 8.0, 25°C) [Stenotrophomonas maltophilia]; 151.8 mM-1 s-1 for poly(beta-(1,4)-D-mannuronate) (wild-type, pH 8.0, 25°C) [Stenotrophomonas maltophilia]
Variants: H208F (in addition to cleaving alginate-based substrates, mutant displays significant exolytic glucuronan activity) [Stenotrophomonas maltophilia]; N207L (completely inactive) [Stenotrophomonas maltophilia]; Y264F (completely inactive) [Stenotrophomonas maltophilia]; Y455F (significantly diminished yet measurable activity toward alginate and M and G blocks) [Stenotrophomonas maltophilia]
Names used: Smlt2602 (locus name) [Stenotrophomonas maltophilia]

Li, S.; Wang, L.; Chen, X.; Zhao, W.; Sun, M.; Han, Y. Cloning, expression, and biochemical characterization of two new oligoalginate lyases with synergistic degradation capability (2018), Mar. Biotechnol., 20, 75-86 .
Organisms: Cellulophaga sp. SY116
Protein: A0A345ANR9, A0A345ANS0
Substrates and products: alginate -> unsaturated algino-monosaccharides; poly(alpha-1,4-L-guluronate) -> ?; poly(beta-1,4-D-mannuronate) -> ?
Metals and ions: Ca2+ (10 mM, 117% of initial activity); Ca2+ (10 mM, 127% of initial activity); K+ (1 mM, 115% of initial activity); Na+ (10 mM, 142% of initial activity); Na+ (10 mM, 151% of initial activity)
Inhibitors (-): Al3+ (1 mM, 35% of initial activity; 1 mM, 62% of initial activity); Cu2+ (1 mM, 40% of initial activity; 1 mM, 54% of initial activity); EDTA (1 mM, 22% of initial activity; 1 mM, 43% of initial activity); Fe3+ (1 mM, 24% of initial activity; 1 mM, 36% of initial activity); K+ (1 mM, 72% of initial activity); Mn2+ (1 mM, 63% of initial activity; 1 mM, 63% of initial activity); Ni2+ (1 mM, 57% of initial activity; 1 mM, 66% of initial activity); SDS (1 mM, 62% of initial activity; 1 mM, 68% of initial activity); Zn2+ (1 mM, 48% of initial activity; 1 mM, 61% of initial activity)
KM: for alginate (Km value 0.79 mg/ml, pH 7.0, 40°C); for alginate (Km value 0.95 mg/ml, pH 7.0, 40°C)
kcat/KM: for alginate (kcat/Km value 114.4 ml/mg/s, pH 7.0, 40°C); for alginate (kcat/Km value 118.8 ml/mg/s, pH 7.0, 40°C)
Specific activity: 12.6 µmol/min/mg (substrate poly(beta-1,4-D-mannuronate), pH 7.0, 40°C); 33.7 µmol/min/mg (substrate alginate, pH 7.0, 40°C); 76.8 µmol/min/mg (substrate poly(alpha-1,4-L-guluronate), pH 7.0, 40°C)
Function: physiological function (enzyme degrades both alginate polymers and oligomers into monomers in an exolytic mode. Isoform OalC6 prefers alpha-L-guluronate blocks, while isoform OalC17 prefers poly beta-D-mannuronate blocks. The combination of OalC6 and OalC17 shows synergistic degradation ability toward both alginate polymers and oligomers)
Subunits: x * 85700, calculated from sequence, x * 85000, SDS-PAGE; x * 85900, calculated from sequence, x * 85000, SDS-PAGE
pH optimum: 6.6; 7.8
Temperature optimum: 40 °C; 45 °C
pI: 8.3 (calculated from sequence)
pH stability: 6-8 (6 h, 4°C, more than 80% residual activity); 6-8 (6 h, 4°C, more than 85% residual activity)
Thermal stability: 40 °C (1 h, 55% residual activity); 40 °C (1 h, 20% residual activity)
Cloning: expression in Escherichia coli
Purification: recombinant proteon
Application: degradation (combining exotype alginate lyases OalC6 and OalC17 and the endotype alginate lyase AlySY08 enables the production of alginate monomers due to synergistic processes)
Names used: OalC17; OalC6